Pathway figure: Model illustrates how resistance to EGFR-targeted drugs develops due to the loss of PTEN expression, caused by impaired nuclear translocation of EGR1 in lung cancer cells: A
Paper: PTEN-mediated resistance in cancer: From foundation to future therapies. Muhammad Tufail, et al. Toxicol Rep. 2025 Jun;14(NA). PMC11930710, F2
Text mining of the figure suggests these Homo sapiens genes: EGFR, EGR1, PTEN

Caption: A model illustrates how resistance to EGFR-targeted drugs develops due to the loss of PTEN expression, caused by impaired nuclear translocation of EGR1 in lung cancer cells: A. In cells harboring EGFR-activating mutations (EGFRm), the phosphatidylinositol 3-kinase (PI3K)/Akt pathway remains continuously activated, promoting cell survival. PTEN normally acts as a negative regulator of the PI3K/Akt pathway by dephosphorylating PIP3. However, EGFR mutations constitutively activate the PI3K/Akt pathway, leading to sustained cell survival and proliferation. B. EGFR-TKI (Epidermal Growth Factor Receptor Tyrosine Kinase Inhibitor) suppresses the activation of EGFR tyrosine kinase, resulting in the inhibition of PI3K/Akt signaling. When EGFR-TKIs are employed to treat lung cancer cells carrying EGFRm mutations, this inhibition of PI3K/Akt signaling contributes to cell death. C. However, resistance to EGFR-TKI can develop due to the loss of PTEN expression, leading to further amplification of PI3K/Akt signaling. This acquired resistance allows drug-resistant lung cancer cell lines like PC-9/GEF to persist. Within these resistant cells, PTEN expression is diminished because of impaired translocation of EGR1 to the nucleus
